Retinol metabolism

ModelSEED model template for mycobacteria. Each reaction is followed by the functional roles that bring it into a model.

O2 + beta-Carotene <=> 2 Retinal (rxn00025; conditional)
H2O + NAD + Retinal <=> NADH + 2 H+ + Tretin M (rxn01529; conditional)
UDPglucuronate + Tretin M <=> UDP + Retinoyl glucuronide (rxn02078; conditional)
NAD + 9-cis-Retinol <=> NADH + H+ + 9-cis-Retinal (rxn11893; conditional)
  requires: 11-cis-retinol dehydrogenase (EC 1.1.1.315)
H2O + O2 + 9-cis-Retinal <=> H2O2 + H+ + 9-cis-Retinoic acid (rxn11895; conditional)
NADP + 9-cis-Retinol <=> NADPH + H+ + 9-cis-Retinal (rxn11894; gapfilling)
H2O + NAD + 9-cis-Retinal <=> NADH + 2 H+ + 9-cis-Retinoic acid (rxn11896; conditional)
NAD + Retinol <=> NADH + H+ + Retinal (rxn01530; conditional)
  requires: alcohol dehydrogenase (EC 1.1.1.1) OR retinol dehydrogenase (EC 1.1.1.105)
H2O + O2 + Retinal <=> H2O2 + H+ + Tretin M (rxn01531; conditional)
NADPH + O2 + H+ + Tretin M <=> H2O + NADP + all-trans-18-Hydroxyretinoic acid (rxn11900; conditional)
  requires: unspecific monooxygenase (EC 1.14.14.1)
Palmitoyl-CoA + Retinol <=> CoA + Retinol palmitate (rxn01701; conditional)
H2O + Retinol palmitate <=> H+ + Palmitate + Retinol (rxn01702; conditional)
Retinol + Acyl-CoA <=> CoA + Retinyl ester (rxn06160; conditional)
H2O + Retinyl ester <=> Carboxylic acid + 11-cis-Retinol (rxn11898; conditional)
NADP + 11-cis-Retinol <=> NADPH + H+ + 11-cis-Retinal (rxn11891; gapfilling)
NADH + H+ + 11-cis-Retinal <=> NAD + 11-cis-Retinol (rxn02183; gapfilling)
Palmitoyl-CoA + 11-cis-Retinol <=> CoA + 11-cis-Retinyl palmitate (rxn11892; conditional)
H2O + 11-cis-Retinyl palmitate <=> H+ + Palmitate + 11-cis-Retinol (rxn02184; conditional)
11-cis-Retinol + Palmitoylphosphatidylcholine <=> 11-cis-Retinyl palmitate + 3-Lysolecithin (rxn11899; conditional)
NADP + Retinol <=> NADPH + H+ + Retinal (rxn11890; gapfilling)
Retinal <=> Iodopsin + hn (rxn15305; gapfilling)
Retinol + Lecithin <=> 3-Lysolecithin + Retinyl ester (rxn11897; conditional)
NADPH + O2 + H+ + Tretin M <=> H2O + NADP + all-trans-5,6-Epoxyretinoic acid (rxn11901; conditional)
  requires: unspecific monooxygenase (EC 1.14.14.1)
NADPH + O2 + H+ + Tretin M <=> H2O + NADP + all-trans-4-Hydroxyretinoic acid (rxn11902; conditional)
  requires: unspecific monooxygenase (EC 1.14.14.1)